Gold nanoparticles-loaded hydroxyapatite composites guide osteogenic differentiation of human mesenchymal stem cells through Wnt/Beta-catenin signaling pathway
Gold nanoparticles-loaded hydroxyapatite composites guide osteogenic differentiation of human mesenchymal stem cells through Wnt/β-catenin signaling pathway. Hang Liang, et al. Int J Nanomedicine. 2019;14:6151-6163. PMC6683960, S1

Schematical illustration showing the possible molecular mechanism for enhanced osteogenesis by HA-Au nanoparticles by activation of Wnt/β-catenin signaling pathway as well as internalization into the hMSCs.Abbreviations: HA-Au, gold nanoparticles-loaded hydroxyapatite; hMSCs, human bone marrow-derived mesenchymal stem cells.

Candidate Homo sapiens genes, from OCR of the figure and alias matching: GSK3B, APC, CTNNB1, RUNX2
